Organism: Homo sapiens
Source: Surfaceome, subclasses

Members (3):
- SLC43A1, SLC43A2, SLC43A3

Category: MFS;SLC;SLC43